Organism: Homo sapiens

Ligands in cell-cell communication lists:
- Ethanol: listed by MetaLinksDB; metabolite activation; score 688

Receptor: KCNJ16
Protein name: Inward rectifier potassium channel 16